4-Hydroxybenzoyl-CoA (cpd01892) in ModelSEED biochemistry

formula C28H36N7O18P3S, charge -4, mass 884.0; SMILES CC(C)(COP(=O)([O-])OP(=O)([O-])OC[C@H]1O[C@@H](n2cnc3c(N)ncnc32)[C@H](O)[C@@H]1OP(=O)([O-])[O-])[C@@H](O)C(=O)NCCC(=O)NCCSC(=O)c1ccc(O)cc1; InChIKey LTVXPVBFJBTNIJ-TYHXJLICSA-J

Synonyms: 3'-phosphonatoadenosine 5'-{3-[(3R)-3-hydroxy-4-{[3-({2-[(4-hydroxybenzoyl)sulfanyl]ethyl}amino)-3-oxopropyl]amino}-2,2-dimethyl-4-oxobutyl] diphosphate}; p-hydroxybenzoyl-CoA

KEGG C02949; MetaCyc CPD-201; ChEBI 57356; BiGG 4hbzcoa

Formed in:
- ATP + CoA + 4-Hydroxybenzoate <=> PPi + AMP + 4-Hydroxybenzoyl-CoA (rxn00964, EC 6.2.1.27)
- H2O + 4-Chlorobenzoyl-CoA <=> H+ + 4-Hydroxybenzoyl-CoA (rxn02870, EC 3.8.1.7)
- H2O + 4-Chlorobenzoyl-CoA <=> H+ + Cl- + 4-Hydroxybenzoyl-CoA (rxn06588, EC 3.8.1.7)
- H2O + NAD + CoA + 4-Coumaroyl-CoA <=> NADH + Acetyl-CoA + H+ + 4-Hydroxybenzoyl-CoA (rxn15780)
- H2O + Benzoyl-CoA + Oxidized-ferredoxins <=> 2 H+ + 4-Hydroxybenzoyl-CoA + Reduced-ferredoxins (rxn20482, EC 1.3.7.9)
- CoA + 3-(4-hydroxyphenyl)-3-keto-propanoyl-CoA <=> Acetyl-CoA + 4-Hydroxybenzoyl-CoA (rxn21573, EC 2.3.1.16)
- CoA + 4-hydroxybenzoyl-acetyl-CoA <=> Acetyl-CoA + 4-Hydroxybenzoyl-CoA (rxn25874)
- H2O + Benzoyl-CoA + Oxidized-2-4Fe-4S-Ferredoxins <=> 2 H+ + 4-Hydroxybenzoyl-CoA + Reduced-2-4Fe-4S-Ferredoxins (rxn42441, EC 1.3.7.9)
- H2O + Benzoyl-CoA + oxidized 2[4Fe-4S]-[ferredoxin] <=> 2 H+ + 4-Hydroxybenzoyl-CoA + reduced 2[4Fe-4S]-[ferredoxin] (rxn49895)
Consumed in:
- H2O + 4-Hydroxybenzoyl-CoA => CoA + H+ + 4-Hydroxybenzoate (rxn00965, EC 3.1.2.23)
- 4-Hydroxybenzoyl-CoA + A <=> H2O + Benzoyl-CoA + AH2 (rxn06896, EC 1.3.99.20)
- H+ + F- + 4-Hydroxybenzoyl-CoA => H2O + 4-Fluorobenzoyl-CoA (rxn07906, EC 3.8.1.7)
- 4-Hydroxybenzoyl-CoA + AH2 <=> H2O + Benzoyl-CoA + A (rxn11651, EC 1.3.7.9)
- 2 H+ + 4-Hydroxybenzoyl-CoA + Reducedferredoxin <=> H2O + Benzoyl-CoA + Oxidizedferredoxin (rxn39495)